PRDX4: innate immunity interactions
Curated in InnateDB. Organism: Homo sapiens.

- BMI1 interacts with PRDX4 (physical association). coimmunoprecipitation, epithelial cell, prostate gland, PMID 24457600; affinity chromatography technology, PMID 24457600
- LBP interacts with PRDX4 (physical association). pull down, epithelial cell, embryonic kidney cell line, PMID 21988832; coimmunoprecipitation, epithelial cell, embryonic kidney cell line, PMID 21988832